Pathway: lipoprotein biosynthesis (diacylglyceryl transfer)
Organism: Rhodopseudomonas palustris (strain BisA53)

Class: Protein modification

Member: Phosphatidylglycerol--prolipoprotein diacylglyceryl transferase, gene lgt (RPE_1434), UniProt Q07RP9, EC 2.5.1.145
  L-cysteinyl-[prolipoprotein] + a 1,2-diacyl-sn-glycero-3-phospho-(1'-sn-glycerol) = an S-1,2-diacyl-sn-glyceryl-L-cysteinyl-[prolipoprotein] + sn-glycerol 1-phosphate + H(+) [RHEA:56712]
  Location: Cell inner membrane; Multi-pass membrane protein
  Evidence for the pathway: by sequence model
